Organism: Mus musculus
Source: PhosphoSitePlus regulatory sites

Modified sites with a known effect (2):
- S865 phosphorylation: STEVKEDsAYGSQSV | function: molecular association, regulation | protein binding: TRIM55 (induced) | PMID 37816088
- S869 phosphorylation: KEDSAYGsQSVEQEA | function: molecular association, regulation | protein binding: TRIM55 (induced) | PMID 37816088

Protein: Nfkb2 (nuclear factor of kappa light polypeptide gene enhancer in B cells 2, p49/p100)
Protein type: DNA-binding; Oncoprotein; Transcription factor
UniProt: Q9WTK5
